GMP biosynthesis in Hahella chejuensis (strain KCTC 2396)

Class: Purine metabolism

Sub-pathway: GMP from XMP (L-Gln route)
Step 1 of 1: GMP synthase [glutamine-hydrolyzing], gene guaA (HCH_04942), UniProt Q2SCJ3, EC 6.3.5.2
  XMP + L-glutamine + ATP + H2O = GMP + L-glutamate + AMP + diphosphate + 2 H(+) [RHEA:11680]
  Function: Catalyzes the synthesis of GMP from XMP.
  Evidence for the pathway: by sequence model
